Organism: Aeropyrum pernix (strain ATCC 700893 / DSM 11879 / JCM 9820 / NBRC 100138 / K1)

Member: Phosphoenolpyruvate carboxykinase (ATP), gene pckA (APE_0033.1), UniProt Q9YG68, EC 4.1.1.49
  oxaloacetate + ATP = phosphoenolpyruvate + ADP + CO2 [RHEA:18617]
  Location: Cytoplasm
  Function: Involved in the gluconeogenesis. Catalyzes the conversion of oxaloacetate (OAA) to phosphoenolpyruvate (PEP) through direct phosphoryl transfer between the nucleoside triphosphate and OAA.
  Evidence for the pathway: by sequence model
Member: Phosphoenolpyruvate synthase, gene ppsA (APE_0650.1), UniProt Q9YEC5, EC 2.7.9.2
  pyruvate + ATP + H2O = phosphoenolpyruvate + AMP + phosphate + 2 H(+) [RHEA:11364]
  Cofactors: Mg(2+)
  Function: Catalyzes the phosphorylation of pyruvate to phosphoenolpyruvate.
Member: Triosephosphate isomerase, gene tpiA (APE_1538.1), UniProt Q9YBR1, EC 5.3.1.1
  D-glyceraldehyde 3-phosphate = dihydroxyacetone phosphate [RHEA:18585]
  Location: Cytoplasm
  Function: Involved in the gluconeogenesis. Catalyzes stereospecifically the conversion of dihydroxyacetone phosphate (DHAP) to D-glyceraldehyde-3-phosphate (G3P).
  Evidence for the pathway: by sequence model

Pathway: gluconeogenesis (carbohydrate biosynthesis) in Aeropyrum pernix (strain ATCC 700893 / DSM 11879 / JCM 9820 / NBRC 100138 / K1).
